SIRPA
Type: protein
Organism: Homo sapiens
Identifier: P78324
Protein name: Tyrosine-protein phosphatase non-receptor type substrate 1

Curated causal relations that act on it:
- IGF1R (Insulin-like growth factor 1 receptor) up-regulates SIRPA (indirect).
  Evidence (PMID 11779860; Homo sapiens, muscle, smooth muscle): These studies indicate that igf-ir stimulates phosphorylation of shps-1 which is critical for shp-2 recruitment to the plasma membrane and for its recruitment to the igf-ir